Reaction: PMF [side 1] + 3-(4-hydroxyphenyl)pyruvate [side 1] = PMF [side 2] + 3-(4-hydroxyphenyl)pyruvate [side 2]
Mass and charge balanced. Transport between compartments.
Compounds:
- PMF (MNXM01; mnx:PMF), H, charge 1, SMILES [H+]
- 3-(4-hydroxyphenyl)pyruvate (MNXM153; chebi:36242), C9H7O4, charge -1, SMILES O=C([O-])C(=O)CC1=CC=C(O)C=C1

The same reaction in each source database:
- BiGG: 3-(4-Hydroxyphenyl)pyruvate [mitochondrion] + H+ [mitochondrion] = 3-(4-Hydroxyphenyl)pyruvate [cytosol] + H+ [cytosol]
- BiGG: 3-(4-Hydroxyphenyl)pyruvate [peroxisome] + H+ [peroxisome] = 3-(4-Hydroxyphenyl)pyruvate [cytosol] + H+ [cytosol]
- ModelSEED: H+ [inside] + p-hydroxyphenylpyruvate [inside] = H+ [outside] + p-hydroxyphenylpyruvate [outside]
- VMH: h [cytosol] + 3-(4-hydroxyphenyl)pyruvate [cytosol] => h [mitochondrion] + 3-(4-hydroxyphenyl)pyruvate [mitochondrion]

Names: 3 4 hydroxyphenyl pyruvate mitochondrial transport via proton symport; 3 4 hydroxyphenyl pyruvate peroxisomal transport via proton symport; 3-(4-hydroxyphenyl)pyruvate mitochondrial transport via proton symport; 3-(4-hydroxyphenyl)pyruvate transport via proton symport; 34HPPt2m; 3-(4-hydroxyphenyl)pyruvate peroxisomal transport via proton symport; 34HPPt2p

Source identifiers: BiGG 34HPPt2m, BiGG 34HPPt2p, ModelSEED rxn09802, ModelSEED rxn09869, VMH HMR_6781
MetaNetX MNXR94845
